Reaction: dGTP [side 1] + ATP [side 2] = dGTP [side 2] + ATP [side 1]
Mass and charge balanced. Transport between compartments.
Compounds:
- dGTP (MNXM344; chebi:61429), C10H12N5O13P3, charge -4, SMILES NC1=NC2=C(N=CN2[C@H]2C[C@H](O)[C@@H](COP(=O)([O-])OP(=O)([O-])OP(=O)([O-])[O-])O2)C(=O)N1
- ATP (MNXM3; chebi:30616), C10H12N5O13P3, charge -4, SMILES NC1=NC=NC2=C1N=CN2[C@@H]1O[C@H](COP(=O)([O-])OP(=O)([O-])OP(=O)([O-])[O-])[C@@H](O)[C@H]1O

The same reaction in each source database:
- BiGG: ATP C10H12N5O13P3 [cytosol] + DGTP C10H12N5O13P3 [mitochondrion] = DGTP C10H12N5O13P3 [cytosol] + ATP C10H12N5O13P3 [mitochondrion]
- VMH: ATP [mitochondrion] + dGTP [cytosol] => ATP [cytosol] + dGTP [mitochondrion]

Names: DGTP transport via ATP antiport

Source identifiers: BiGG DNDPt57m, VMH DNDPt57m
MetaNetX MNXR97670
